Organism: Shigella dysenteriae serotype 1 (strain Sd197)

Member: Anhydro-N-acetylmuramic acid kinase, gene anmK (SDY_1863), UniProt Q32FD3, EC 2.7.1.170
  1,6-anhydro-N-acetyl-beta-muramate + ATP + H2O = N-acetyl-D-muramate 6-phosphate + ADP + H(+) [RHEA:24952]
  Evidence for the pathway: by sequence model
Member: N-acetylmuramic acid 6-phosphate etherase, gene murQ (SDY_2624), UniProt Q32DC6, EC 4.2.1.126
  N-acetyl-D-muramate 6-phosphate + H2O = N-acetyl-D-glucosamine 6-phosphate + (R)-lactate [RHEA:26410]
  Evidence for the pathway: by sequence model
Member: N-acetyl-D-glucosamine kinase, gene nagK (SDY_2031), UniProt Q32EX9, EC 2.7.1.59
  N-acetyl-D-glucosamine + ATP = N-acetyl-D-glucosamine 6-phosphate + ADP + H(+) [RHEA:17417]
  Evidence for the pathway: by sequence model
Member: Beta-hexosaminidase, gene nagZ (SDY_2043), UniProt Q32EW7, EC 3.2.1.52
  Hydrolysis of terminal non-reducing N-acetyl-D-hexosamine residues in N-acetyl-beta-D-hexosaminides.
  Location: Cytoplasm
  Function: Plays a role in peptidoglycan recycling by cleaving the terminal beta-1,4-linked N-acetylglucosamine (GlcNAc) from peptide-linked peptidoglycan fragments, giving rise to free GlcNAc, anhydro-N-acetylmuramic acid and anhydro-N-acetylmuramic acid-linked peptides.
  Evidence for the pathway: by sequence model

Pathway: peptidoglycan recycling (cell wall biogenesis) in Shigella dysenteriae serotype 1 (strain Sd197).
